Organism: Brucella melitensis biotype 2 (strain ATCC 23457)

Sub-pathway: N(2)-acetyl-L-ornithine from L-glutamate
Step 2 of 4: Acetylglutamate kinase, gene argB (BMEA_B1011), UniProt C0RMG5, EC 2.7.2.8
  N-acetyl-L-glutamate + ATP = N-acetyl-L-glutamyl 5-phosphate + ADP [RHEA:14629]
  Location: Cytoplasm
  Function: Catalyzes the ATP-dependent phosphorylation of N-acetyl-L-glutamate.
  Evidence for the pathway: by sequence model
Step 3 of 4: N-acetyl-gamma-glutamyl-phosphate reductase, gene argC (BMEA_A0826), UniProt C0RIC3, EC 1.2.1.38
  N-acetyl-L-glutamate 5-semialdehyde + phosphate + NADP(+) = N-acetyl-L-glutamyl 5-phosphate + NADPH + H(+) [RHEA:21588]
  Location: Cytoplasm
  Evidence for the pathway: by sequence model

Sub-pathway: carbamoyl phosphate from bicarbonate
Step 1 of 1: Carbamoyl phosphate synthase small chain, gene carA (BMEA_A1536), UniProt C0REC2, EC 6.3.5.5
  hydrogencarbonate + L-glutamine + 2 ATP + H2O = carbamoyl phosphate + L-glutamate + 2 ADP + phosphate + 2 H(+) [RHEA:18633]
  L-glutamine + H2O = L-glutamate + NH4(+) [RHEA:15889]
  Evidence for the pathway: by sequence model

Sub-pathway: L-arginine from L-ornithine and carbamoyl phosphate
Step 2 of 3: Argininosuccinate synthase, gene argG (BMEA_A0077), UniProt C0RGD6, EC 6.3.4.5
  L-citrulline + L-aspartate + ATP = 2-(N(omega)-L-arginino)succinate + AMP + diphosphate + H(+) [RHEA:10932]
  Location: Cytoplasm
  Evidence for the pathway: by sequence model
Step 3 of 3: Argininosuccinate lyase, gene argH (BMEA_A2038), UniProt C0RFM4, EC 4.3.2.1
  2-(N(omega)-L-arginino)succinate = fumarate + L-arginine [RHEA:24020]
  Location: Cytoplasm
  Evidence for the pathway: by sequence model

Pathway: L-arginine biosynthesis (amino-acid biosynthesis) in Brucella melitensis biotype 2 (strain ATCC 23457).
